# 2-amino-2'-deoxyadenylo-succinate synthase
KEGG ortholog K24972
Symbol: purZ
EC: 6.3.4.25

Reactions catalysed:
- ATP + dGMP + L-Aspartate <=> ADP + Orthophosphate + N6-Succino-2-amino-2'-deoxyadenylate (R12786)

Pathways:
- Purine metabolism (map00230)

Functional classification:
- KEGG Orthology (KO) > Brite Hierarchies > Viral protein families > Viral proteins
- Enzymes > 6. Ligases > 6.3  Forming carbon-nitrogen bonds > 6.3.4  Other carbon-nitrogen ligases > 6.3.4.25  2-amino-2'-deoxyadenylo-succinate synthase
- Viral proteins > dsDNA viruses (phages) > Other phage

References:
- Sleiman D et al. A third purine biosynthetic pathway encoded by aminoadenine-based viral DNA genomes. Science 372:516-520 (2021) PMID:33926955
